Candidate Homo sapiens genes, from OCR of the figure and alias matching: CD4, MTOR, ATM

Caption: G1/S cell cycle block (marked by a cross) driven by p53 is accompanied by accumulation of Rb protein, a critical suppressor of G1/S transition. Rb-triggered up-regulation of lysosomal compartment stimulates mTOR. In turn, mTOR activates PGC1α, a transcription factor involved in mitochondrial biogenesis. Up-regulated mitochondrial compartment accompanied by increase in respiration leads to increased ROS formation. It is followed by DNA damage, a main trigger of the ATM-mediated activation of NFκB pathway, p53, and PGC1α. As a result, positive feedback loops are forming that lead to senescence. NFκB-regulated transcription program triggers elevation of cytokines, chemokines, metalloproteinases (MMPs), and other molecules secreted by senescent cells (senescence-associated secretory phenotype, SASP). The secreted molecules attract immune cells, which induce inflammation in tissues populated with senescent cells.
Paper: Mitochondrial Fus1/Tusc2 and cellular Ca2+ homeostasis: tumor suppressor, anti-inflammatory and anti-aging implications. Roman Uzhachenko, et al. Cancer Gene Ther. 2022;29(10):1307-1320. PMC9576590, F5
Pathway figure: Senescence-associated secretory phenotype (SASP)
